MNXR197645: reaction in the MetaNetX namespace

Reaction: UDP + cyanidin 3-O-[6-O-(4-coumaroyl)]-beta-D-sambubioside + 2 H(+) = UDP-alpha-D-xylose + cyanidin 3-O-(6-O-(E)-4-coumaroyl-beta-D-glucoside)
Mass and charge balanced.
Compounds:
- UDP (MNXM1102128; chebi:58223), C9H11N2O12P2, charge -3, SMILES O=C1C=CN([C@@H]2O[C@H](COP(=O)([O-])OP(=O)([O-])[O-])[C@@H](O)[C@H]2O)C(=O)N1
- cyanidin 3-O-[6-O-(4-coumaroyl)]-beta-D-sambubioside (MNXM1368979; metacycM:CPD-16536), C35H34O17, charge 0, SMILES O=C(/C=C/C1=CC=C(O)C=C1)OC[C@H]1O[C@@H](OC2=CC3=C([O-])C=C(O)C=C3[O+]=C2C2=CC(O)=C(O)C=C2)[C@H](O[C@@H]2OC[C@@H](O)[C@H](O)[C@H]2O)[C@@H](O)[C@@H]1O
- H(+) (MNXM1; mnx:PROTON), H, charge 1, SMILES [H+]
- UDP-alpha-D-xylose (MNXM1363954; chebi:57632), C14H20N2O16P2, charge -2, SMILES O=C1C=CN([C@@H]2O[C@H](COP(=O)([O-])OP(=O)([O-])O[C@H]3OC[C@@H](O)[C@H](O)[C@H]3O)[C@@H](O)[C@H]2O)C(=O)N1
- cyanidin 3-O-(6-O-(E)-4-coumaroyl-beta-D-glucoside) (MNXM1368587; chebi:29560), C30H27O13, charge 1, SMILES O=C(/C=C/C1=CC=C(O)C=C1)OC[C@H]1O[C@@H](OC2=CC3=C(C=C(O)C=C3O)[O+]=C2C2=CC(O)=C(O)C=C2)[C@H](O)[C@@H](O)[C@@H]1O
EC numbers: 2.4.2

The same reaction in each source database:
- MetaCyc RXN-15328: cyanidin 3-O-[6-O-(4-coumaroyl)]-beta-D-glucoside + UDP-alpha-D-xylose => cyanidin 3-O-[6-O-(4-coumaroyl)]-beta-D-sambubioside + UDP
